phosphatidylcholine biosynthesis III

Organisms with evidence: Glycine max, Arabidopsis thaliana, Daucus carota
Source: PlantCyc 17.0

Identifier: PWY4FS-3
Pathway class: Phosphatidylcholine Biosynthesis
Part of: superpathway of phospholipid biosynthesis II (plants)
References: PMID 16666464, 16666397, 7998981, 438165, 10858449

Summary:
Phosphatidylcholine is one of the major constituents of membrane phospholipids (see superpathway of phospholipid biosynthesis II (plants)). The phosphatidylcholine biosynthetic pathways vary among different organisms. There are at least four alternative routes have been reported in plants. Two additional routes were reported in animals[PMID 438165] and bacteria[PMID 10858449]. 1) The Kennedy pathway (phosphatidylcholine biosynthesis I) depends on choline kinase and on the availability of choline. 2) The second pathway (phosphatidylcholine biosynthesis II) depends on three consecutive N-methylation steps that are carried out on phospho-bases, phosphoethanolamine, phospho-N-methylethanolamine, and phospho-N-dimethylethanolamine. 3) The third pathway (depicted here) depends on an initial N-methylation with phospho-base phosphoethanolamine, and followed by two downstream N-methylations on phosphatidyl-bases, phosphatidyl-N-methylethanolamine and phosphatidyl-N-dimethylethanolamine. In plants, phosphatidyl-N-methylethanolamine is believed to be derived from CDP-methylethanolamine, whereas in animals, it is a direct methylation product from phosphatidylethanolamine[PMID 438165]. 4) The forth pathway (phosphatidylcholine biosynthesis IV) depends on two N-methylations with phospho-base phosphoethanolamine and phospho-N-methylethanolamine, followed by a downstream N-methylation on phosphatidyl-base phosphatidyl-N-dimethylethanolamine. Radio tracer experiments with crude cell extracts suggested such a pathway in soybean and carrot [PMID 16666464].

Reactions in order:
1. S-adenosyl-L-methionine + O-phosphoethanolamine => H+ + S-adenosyl-L-homocysteine + N-methylethanolamine phosphate (EC 2.1.1.103; 2.1.1.103-RXN)
   enzyme: phosphoethanolamine N-methyltransferase [Spinacia oleracea], encoded by PEAMT
   enzyme: phosphoethanolamine N-methyltransferase [Daucus carota], gene not recorded; evidence: PMID 16666464. Note: N-methyltransferase activities with phosphoethanolamine, phospho-N-methylethanolamine, and phospho-N-dimethylethanolamine were detected in crude extracts of carrot. Their relative reaction rates were estimated as approximately 100:42:31, respectively. However, using crude extracts, it was not clear whether all three methylation activities came from one enzyme or multiple enzymes. In Arabidopsis and spinach, it has been reported that all three methylation activities were found in a single enzyme[PMID 10799484, 11115895].
   enzyme: phosphoethanolamine N-methyltransferase [Glycine max], gene not recorded
   enzyme: phosphoethanolamine N-methyltransferase [Arabidopsis thaliana], encoded by AT3G18000
2. H+ + N-methylethanolamine phosphate + CTP => CDP-N-methylethanolamine + pyrophosphate (EC 2.7.7.57; 2.7.7.57-RXN)
   enzyme: N-methylphosphoethanolamine cytidylyltransferase [Daucus carota], gene not recorded; evidence: PMID 16666464. Note: cytidylyltransferase activities with cholinephosphate, N-methylphosphoethanolamine and N-dimethylphosphoethanolamine were detected in crude extracts of carrot. The activity towards cholinephosphate was found the highest.
   enzyme: N-methylphosphoethanolamine cytidylyltransferase [Glycine max], gene not recorded; evidence: PMID 16666464. Note: cytidylyltransferase activities with cholinephosphate, N-methylphosphoethanolamine and N-dimethylphosphoethanolamine were detected in crude extracts of soybean. The activity towards cholinephosphate was found the highest.
3. CDP-N-methylethanolamine + a 1,2-diacyl-sn-glycerol => a phosphatidyl-N-methylethanolamine + CMP + H+ (EC 2.7.8; RXN4FS-1)
   no enzyme is linked to this step in the database
4. S-adenosyl-L-methionine + a phosphatidyl-N-methylethanolamine => a phosphatidyl-N-dimethylethanolamine + H+ + S-adenosyl-L-homocysteine (EC 2.1.1.71; 2.1.1.71-RXN)
   enzyme: phosphatidyl-N-methylethanolamine N-methyltransferase [Glycine max], gene not recorded; evidence: PMID 16666464. Note: N-methyltransferase activities with phosphatidyl-N-methylethanolamine and phosphatidyl-N-dimethylethanolamine were detected in crude extracts of Lemna, soybean and carrot. In none of the plants, there was detectable activity towards phosphatidylethanolamine. Using crude extracts, it was not clear whether the two methylation activities came from one enzyme or multiple enzymes.
   enzyme: phosphatidyl-N-methylethanolamine N-methyltransferase [Arabidopsis thaliana], encoded by PLMT (AT1G80860)
   enzyme: phosphatidyl-N-methylethanolamine N-methyltransferase [Daucus carota], gene not recorded; evidence: PMID 16666464. Note: N-methyltransferase activities with phosphatidyl-N-methylethanolamine and phosphatidyl-N-dimethylethanolamine were detected in crude extracts of Lemna, soybean and carrot. In none of the plants, there was detectable activity towards phosphatidylethanolamine. Using crude extracts, it was not clear whether the two methylation activities came from one enzyme or multiple enzymes.
5. S-adenosyl-L-methionine + a phosphatidyl-N-dimethylethanolamine => a phosphatidylcholine + S-adenosyl-L-homocysteine + H+ (EC 2.1.1.71; RXN4FS-2)
   enzyme: phosphatidyl-N-dimethylethanolamine N-methyltransferase [Glycine max], gene not recorded; evidence: PMID 16666464. Note: N-methyltransferase activities with phosphatidyl-N-methylethanolamine and phosphatidyl-N-dimethylethanolamine were detected in crude extracts of Lemna, soybean and carrot. In none of the plants, there was detectable activity towards phosphatidylethanolamine. Using crude extracts, it was not clear whether the two methylation activities came from one enzyme or multiple enzymes.
   enzyme: phosphatidyl-N-dimethylethanolamine N-methyltransferase [Daucus carota], gene not recorded; evidence: PMID 16666464. Note: N-methyltransferase activities with phosphatidyl-N-methylethanolamine and phosphatidyl-N-dimethylethanolamine were detected in crude extracts of Lemna, soybean and carrot. In none of the plants, there was detectable activity towards phosphatidylethanolamine. Using crude extracts, it was not clear whether the two methylation activities came from one enzyme or multiple enzymes.
   enzyme: phosphatidyl-N-dimethylethanolamine N-methyltransferase [Arabidopsis thaliana], encoded by PLMT (AT1G80860)

Genes (3): PEAMT, AT3G18000, PLMT
